Pathway figure: RNAi Mediated Tiam1 Gene Knockdown Inhibits Invasion of Retinoblastoma
Paper: RNAi Mediated Tiam1 Gene Knockdown Inhibits Invasion of Retinoblastoma. Nithya Subramanian, et al. PLoS One. 2013;8(8):e70422. PMC3737373, F9
Possible Homo sapiens genes, matched automatically to the figure's text: EGF, TIAM1, CD44, MAP1B

Caption: Schematic representation showing the upstream and downstream effects of Tiam1 in intracellular pathways. External stimulants phosphorylate the receptor tyrosine kinase which inturn activates Ras-GTP, binds to RBD domain of Tiam1. Interaction of EphB, CD44 and Ankyrin Proteins with PHn domain of Tiam1 and CADM1 with PDZ domain leads to the activation of Rac-GTP at DH domain of Tiam1. The activated Rac-GTP involves in various signaling pathways, mainly on actin cytoskeleton. The binding of PHn domain to phosphoinositide facilitates the membrane localization of Tiam1. PDGF: Platelet-derived growth factor; EGF: Epidermal growth factor; RTK: Receptor tyrosine kinase; PIP3: Phosphatidyl inositol triphosphate; PIP2: Phosphatidyl inositol diphosphate; PHn: N-terminal PH domain; RBD: Ras binding domain; PDZ: PSD-95/DglA/ZO-1 domain; DH: Dgl homology domain; PHc: C-terminal PH domain; JNK: Jun N-terminal kinase; PAK: p21-activated kinase.
